# FSHR
Organism: Homo sapiens
Identifier: P23945
Protein name: Follicle-stimulating hormone receptor

Regulation collected from pathway and interaction resources:
FSHB (Follitropin subunit beta) activates FSHR [CellCall, CellChatDB, CellPhoneDB, CellTalkDB, Cui2007, Fantom5, Guide2Pharma, HINT, HPMR, HPRD, NetPath, Ramilowski2015, SPIKE, STRING, Wang, connectomeDB2020, iTALK; PMID 10395410, 2126341, 15662415, 22802634, 24692546, 36720854, 104, 17145710]
CGA (Glycoprotein hormones alpha chain) activates FSHR [CellCall, CellChatDB, CellTalkDB, Fantom5, Guide2Pharma, HINT, HPMR, KEGG, NetPath, Ramilowski2015, STRING, Wang, iTALK, scConnect; PMID 30910395, 12374801, 15662415, 22802634, 24692546, 36720854, 2126341]
E2F1 (Transcription factor E2F1) inhibits FSHR [ACSN, SPIKE; PMID 11883315, 18319725]
E2F5 (Transcription factor E2F5) activates FSHR [ACSN, SPIKE; PMID 11883315, 18319725]
AKT2 (RAC-beta serine/threonine-protein kinase) acts on FSHR [HPRD, InnateDB, NetPath, PhosphoPoint; PMID 15070827]
EGF (Pro-epidermal growth factor) acts on FSHR [CellTalkDB, Fantom5, STRING, iTALK; PMID 32196115]
GRK2 (G protein-coupled receptor kinase 2) acts on FSHR [HPRD, PhosphoPoint; PMID 10379886]
GRK4 (G protein-coupled receptor kinase 4) acts on FSHR [HPRD, PhosphoPoint; PMID 10379886]
GRK6 (G protein-coupled receptor kinase 6) acts on FSHR [HPRD, PhosphoPoint; PMID 10379886]
UBA52 (Ubiquitin-ribosomal protein eL40 fusion protein) acts on FSHR [Fantom5, HPRD, iTALK; PMID 12960054]
Signalling regulators without a cited paper, each activates FSHR: BMP6 [Wang]; CGA+FSHB [CellPhoneDB, KEGG-MEDICUS]
USF1 (Upstream stimulatory factor 1) induces transcription of FSHR [ExTRI, NTNU.Curated, RegNetwork, TRED, DoRothEA confidence D; PMID 11075816, 11328853, 12021044, 15625767, 18566134, 19423764, 21734262, 8969191]
USF2 (Upstream stimulatory factor 2) induces transcription of FSHR [ExTRI, NTNU.Curated, RegNetwork, TRED, DoRothEA confidence D; PMID 11075816, 15625767, 18566134, 21734262]
NR5A1 (Steroidogenic factor 1) induces transcription of FSHR [ExTRI, NTNU.Curated, TFactS, TRRUST, DoRothEA confidence D; PMID 11328853, 12021044, 21734262]
E2F1 (Transcription factor E2F1) induces transcription of FSHR [ExTRI, GEREDB, NTNU.Curated, TRRUST, DoRothEA confidence D; PMID 11883315]
E2F4 (Transcription factor E2F4) induces transcription of FSHR [ExTRI, NTNU.Curated; PMID 11883315]
E2F5 (Transcription factor E2F5) induces transcription of FSHR [ExTRI, GEREDB, NTNU.Curated, TRRUST, DoRothEA confidence D; PMID 11883315]
HDAC1 (Histone deacetylase 1) represses transcription of FSHR [SIGNOR; PMID 23086931]
ID2 (DNA-binding protein inhibitor ID-2) represses transcription of FSHR [ExTRI, GEREDB, NTNU.Curated; PMID 19423764]
JUN (Transcription factor Jun) induces transcription of FSHR [NTNU.Curated; PMID 12021044]
MTA2 (Metastasis-associated protein MTA2) represses transcription of FSHR [ExTRI, SIGNOR, TRRUST; PMID 23086931]
NR2F1 (COUP transcription factor 1) represses transcription of FSHR [NTNU.Curated; PMID 12021044]
PPARA (Peroxisome proliferator-activated receptor alpha) induces transcription of FSHR [ExTRI, NTNU.Curated; PMID 23358192]
RREB1 (Ras-responsive element-binding protein 1) induces transcription of FSHR [ExTRI, NTNU.Curated; PMID 12135607]
SMAD3 (SMAD family member 3) induces transcription of FSHR [ExTRI, NTNU.Curated; PMID 19535790]
ZNF202 (Zinc finger protein 202) represses transcription of FSHR [ExTRI, GEREDB, NTNU.Curated; PMID 12135607]
Binding partners, no direction known: APPL1 [HINT, HPRD, InnateDB, Lit-BM-17, NetPath; PMID 15070827, 15196694]; ARR3 [HPRD, NetPath; PMID 12850288]; CANX [HPRD, MPPI; PMID 9528938]; FSHR [HINT, NetPath; PMID 15662415, 22802634, 24692546, 12850288, 15070827, 15196694, 16899567]; YWHAQ [HINT, HPRD, IntAct, Lit-BM-17, NetPath, SPIKE; PMID 15196694, 20600589, 16713569]

Intercellular roles and location: cell surface, extracellular, intracellular, plasma membrane, plasma membrane transmembrane, receptor, transmembrane
NetPath pathways: Follicle-stimulating hormone (FSH)